MNXR176602: putidaredoxin-NAD+ reductase

Reaction: NADH + an oxidized putidaredoxin [iron-sulfur] cluster = a reduced putidaredoxin [iron-sulfur] cluster + NAD(+)
Not balanced or not checked.
Compounds:
- NADH (MNXM10; chebi:57945), C21H27N7O14P2, charge -2, SMILES NC(=O)C1=CN([C@@H]2O[C@H](COP(=O)([O-])OP(=O)([O-])OC[C@H]3O[C@@H](N4C=NC5=C4N=CN=C5N)[C@H](O)[C@@H]3O)[C@@H](O)[C@H]2O)C=CC1
- an oxidized putidaredoxin [iron-sulfur] cluster (MNXM12543; metacycM:Oxidized-Putidaredoxins), Fe2S2*8, charge 2, SMILES [*][*][Fe+3]1([*][*])[S-2][Fe+3]([*][*])([*][*])[S-2]1
- a reduced putidaredoxin [iron-sulfur] cluster (MNXM163571; metacycM:Reduced-Putidaredoxins), Fe2S2*8, charge 1, SMILES [*][*][Fe+2]1([*][*])[S-2][Fe+3]([*][*])([*][*])[S-2]1
- NAD(+) (MNXM8; chebi:57540), C21H26N7O14P2, charge -1, SMILES NC(=O)C1=CC=C[N+]([C@@H]2O[C@H](COP(=O)([O-])OP(=O)([O-])OC[C@H]3O[C@@H](N4C=NC5=C4N=CN=C5N)[C@H](O)[C@@H]3O)[C@@H](O)[C@H]2O)=C1
EC numbers: 1.18.1.-

The same reaction in each source database:
- ModelSEED rxn23412 (putidaredoxin-NAD+ reductase; RXN-13138.c): NAD + H+ + Reduced-Putidaredoxins = NADH + Oxidized-Putidaredoxins
